# Tuft cells
Organism: Homo sapiens
Source: PanglaoDB, cell type

Members (39):
1. ALOX5, ASIC5, ATOH1, AVIL, CAMK2B, CD24, CDHR2, DCLK1, DRD3, ESPN, FABP1, FFAR3, GFI1B, GNAT3, GNG13, IL13RA1, IL17RB, IL25, IL4R, IRAG2, IRF7, KLF3, KLF6, NREP, PLCB2, POU2F3, PTGS1, PTPRC, Q8CJ26, Q920G3, RAC2, RGS2, SOX9, SUCNR1, TAS1R3, TRPM5, TSLP, TUBB, TUBB4A